Pathway figure: Therapeutic Targeting of the Gas6/Axl Signaling Pathway in Cancer
Paper: Therapeutic Targeting of the Gas6/Axl Signaling Pathway in Cancer. Mai Tanaka, et al. Int J Mol Sci. 2021 Sep;22(18):9953. PMC8469858, F1
Possible Homo sapiens genes, matched automatically to the figure's text: GAS6, AXL, RAC1

Caption: The Gas6/Axl pathway mediates multiple steps of the metastatic cascade. Upon Axl binding to its ligand growth arrest specific 6 (Gas6) protein, Axl dimerizes and autophosphorylates its tyrosine residues in the kinase domain. Axl activation regulates downstream signaling, including the JAK/STAT pathway, Ras/MEK/Erk1/2 pathway, and PI3K/Akt pathway. In turn, the Gas6/Axl pathway upregulates pro-tumorigenic functions, such as immune evasion, survival, proliferation, drug resistance, angiogenesis, epithelial-to-mesenchymal transition (EMT), migration, and invasion. Gas6 and Axl are also expressed by stromal cells, including endothelial cells, pericytes, and subsets of immune cells, to promote tumor progression and metastasis.
